Members of one enzyme class:

- methylenetetrahydrofolate reductase (ferredoxin). (6S)-5-methyl-5,6,7,8-tetrahydrofolate + 2 oxidized [2Fe-2S]-[ferredoxin] = (6R)-5,10-methylene-5,6,7,8-tetrahydrofolate + 2 reduced [2Fe-2S]-[ferredoxin] + 2 H(+)
- coenzyme F420 oxidoreductase (ferredoxin). reduced coenzyme F420-(gamma-L-Glu)(n) + 2 oxidized [2Fe-2S]-[ferredoxin] = oxidized coenzyme F420-(gamma-L-Glu)(n) + 2 reduced [2Fe-2S]-[ferredoxin] + 3 H(+)
- N,N-dimethylglycine/sarcosine dehydrogenase (ferredoxin). (1) oxidized 2[4Fe-4S]-[ferredoxin] + N,N-dimethylglycine + H2O = reduced 2[4Fe-4S]-[ferredoxin] + sarcosine + formaldehyde + 2 H(+). (2) oxidized 2[4Fe-4S]-[ferredoxin] + sarcosine + H2O = reduced 2[4Fe-4S]-[ferredoxin] + formaldehyde + glycine + 2 H(+)

These make up enzyme class EC 1.5.7.-: Oxidoreductases > Acting on the CH-NH group of donors > With an iron-sulfur protein as acceptor.
